Regulated entity: Av/b8 integrin
Type: complex
Organism: Homo sapiens
Identifier: SIGNOR-C185
Members: ITGAV, ITGB8

Curated causal relations that act on it:
ECM (stimulus) up-regulates Av/b8 integrin (complex).
  Evidence (PMID 30889378; Homo sapiens): Upon binding to the extracellular matrix (ECM), the integrins organize the cytoskeleton and activate intracellular signaling, regulating complex cellular behaviors, including survival, proliferation, migration, and various cell fate transitions

Kindlin (protein family: FERMT3, FERMT2, FERMT1) up-regulates the activity of Av/b8 integrin (complex) by binding.
  Evidence (PMID 29544897; Homo sapiens): Kindlins bind with β-integrin cytoplasmic tails and execute broad biological functions including directed cell migration, proliferation, differentiation and survival.

TGFB1 (Transforming growth factor beta-1 proprotein) up-regulates the activity of Av/b8 integrin (complex) by binding.
  Evidence (PMID 21900405; Homo sapiens): The LAPs of TGF-β1 and TGF-β3 contain RGD sequences near the carboxyl termini. The TGF-β1 form of LAP (LAP1) binds the RGD-binding integrins αvβ1, αvβ3, αvβ5, αvβ6, αvβ8, and α8β1, and LAP3 binds αvβ6 and αvβ8

TLN1 (Talin-1) up-regulates the activity of Av/b8 integrin (complex) by binding.
  Evidence (PMID 19118207; Mus musculus, blood platelet): Over the past 10 years, the binding of talin to the cytoplasmic tail of integrin-β subunits has been established to have a key role in integrin activation. Binding of the phosphotyrosinebinding (PTB)-domain-like subdomain of the protein 4.1, ezrin, radixin, moesin (FERM) domain of talin to the conserved WxxxNP(I/L)Y motif of the β-integrin tail permits additional weaker interactions between talin and the membrane-proximal region of the tail that trigger integrin activation, probably through the disruption of inhibitory interactions between α- and β-subunit cytoplasmic tails.

DOK1 (Docking protein 1) down-regulates the activity of Av/b8 integrin (complex) by binding.
  Evidence (PMID 19118207; Homo sapiens): Integrins also bind to many PTBdomain-containing proteins (Calderwood et al., 2003) – including Dok1 and integrincytoplasmic-domain-associated protein 1 (ICAP1) – and these can compete with talin for binding to integrin and so can impair activation

ITGB1BP1 (Integrin beta-1-binding protein 1) down-regulates the activity of Av/b8 integrin (complex) by binding.
  Evidence (PMID 19118207; Homo sapiens): Integrins also bind to many PTBdomain-containing proteins (Calderwood et al., 2003) – including Dok1 and integrincytoplasmic-domain-associated protein 1 (ICAP1) – and these can compete with talin for binding to integrin and so can impair activation

ITGAV (Integrin alpha-V) is a component of Av/b8 integrin (complex).
  Evidence (PMID 16988024): Integrins are one of the major families of cell adhesion receptors (Humphries, 2000; Hynes, 2002). All integrins are non-covalently-linked, heterodimeric molecules containing an α and a β subunit. Both subunits are type I transmembrane proteins, containing large extracellular domains and mostly short cytoplasmic domains (Springer and Wang, 2004; Arnaout et al., 2005). Mammalian genomes contain 18 α subunit and 8 β subunit genes, and to date 24 different α,β combinations have been identified at the protein level. Although some subunits only appear in a single heterodimer, twelve integrins contain the β1 subunit, and five contain αV.

ITGB8 (Integrin beta-8) is a component of Av/b8 integrin (complex).
  Evidence (PMID 16988024): Integrins are one of the major families of cell adhesion receptors (Humphries, 2000; Hynes, 2002). All integrins are non-covalently-linked, heterodimeric molecules containing an α and a β subunit. Both subunits are type I transmembrane proteins, containing large extracellular domains and mostly short cytoplasmic domains (Springer and Wang, 2004; Arnaout et al., 2005). Mammalian genomes contain 18 α subunit and 8 β subunit genes, and to date 24 different α,β combinations have been identified at the protein level. Although some subunits only appear in a single heterodimer, twelve integrins contain the β1 subunit, and five contain αV.